Organisms with evidence: Chlamydomonas reinhardtii, Physcomitrium patens, Pinus taeda
Source: PlantCyc 17.0

Reaction steps:
1. 4a-hydroxy-N10-formyltetrahydrofolate => an N10-formyl-7,8-dihydrofolate + H2O (EC 4.2.1.96)
   enzyme: pterin-4alpha-carbinolamine dehydratase [Chlamydomonas reinhardtii], encoded by Cr-1; evidence: PMID 18245455. Note: Two pterin-4alpha-carbinolamine dehydratase (PCD) homologs were found in each plant species that have been examined, including chlamydomonas, moss, Arabidopsis. Only the type-1 homologs were found functional by complementation of an Escherichia coli tyrosine auxotroph strain that lacks both phenylalanine hydroxylase and PCD.
   enzyme: pterin-4alpha-carbinolamine dehydratase [Physcomitrium patens], encoded by Pp-1; evidence: PMID 18245455. Note: Two pterin-4alpha-carbinolamine dehydratase (PCD) homologs were found in each plant species that have been examined, including chlamydomonas, moss, Arabidopsis. Only the type-1 homologs were found functional by complementation of an Escherichia coli tyrosine auxotroph strain that lacks both phenylalanine hydroxylase and PCD.
   follows step 3
2. an N10-formyl-7,8-dihydrofolate + NADH + H+ => an N10-formyltetrahydrofolate + NAD+ (EC 1.5.1.34)
   no enzyme is linked to this step in the database
3. L-phenylalanine + an N10-formyltetrahydrofolate + dioxygen => 4a-hydroxy-N10-formyltetrahydrofolate + L-tyrosine (EC 1.14.16.1)
   enzyme: phenylalanine hydroxylase [Physcomitrium patens], encoded by PAH; inhibited by o-phenanthroline; located in chloroplast; evidence: PMID 18245455, 20959559. Note: Among all plant species examined, phenylalanine hydroxylase (PAH) only exists in lower plants including a green alga (chlamydomonas), moss (P. patens) and a gymnosperm (Pinus taeda). No detection in angiosperms was found. In vitro assay of the moss and pine PAH showed plant PAHs were phenylalanine-specific. Unlike their animal homologs, the plant PAHs did not hydroxylate any other aromatic amino acids. Furthermore, different from the animal enzymes, the cofactor of plant PAHs was shown to be 10-formyltetrahydrofolate.
   enzyme: phenylalanine hydroxylase [Chlamydomonas reinhardtii], encoded by PAH; evidence: PMID 18245455, 20959559. Note: Among all plant species examined, phenylalanine hydroxylase (PAH) only exists in lower plants including a green alga (chlamydomonas), moss (P. patens) and a gymnosperm (Pinus taeda). No detection in angiosperms was found. In vitro assay of the moss and pine PAH showed plant PAHs were phenylalanine-specific. Unlike their animal homologs, the plant PAHs did not hydroxylate any other aromatic amino acids. Furthermore, different from the animal enzymes, the cofactor of plant PAHs was shown to be 10-formyltetrahydrofolate.

Genes (3): Cr-1, Pp-1, PAH

Pathway name: L-phenylalanine degradation V

Identifier: PWY-7158
Pathway class: L-phenylalanine Degradation
Expected taxonomic range: Viridiplantae
References: PMID 20959559, 10727395, 21275646

Summary:
Phenylalanine hydroxylase (PAH) catalyzes the degradation of phenylalanine to tyrosine. The enzyme was reported in human, animal and some microbes. Deficiency of PAH in human is related to the metabolic disorder phenylketonuria. It is only very recent, through a phylogenetic and biochemical study, PAH was shown to present in nonflowering plants [PMID 20959559]. Still, there is no evidence for its presence in flowering plants [PMID 20959559, 18245455]. The cofactor for human PAH is tetrahydrobiopterin [PMID 10727395] which however does not exist in plants. In vitro assay of recombinant PAH from chlamydomonas or moss showed highest enzyme activity with 10-formyltetrahydrofolate. Thus 10-formyltetrahydrofolate is very likely to be the in vivo cofactor in plants [PMID 20959559]. PAH reaction converts the cofactor 10-formyltetrahydrofolate to 10-formyltetrahydrofolate-4a-carbinolamine which needs to be recycled back to 10-formyltetrahydrofolate. Similar to the human pathway (see L-phenylalanine degradation I (aerobic)), the cofactor regeneration in plants needs pterin-4a-carbinolamine dehydratase (PCD) and q-dihydropterin reductase (qDHPR). Plant PCD has been identified [18245455], but qDHPR remains to be unknown in plants. The qDHPR reaction seems unlikely to be mediated by dihydrofolate reductase (DHFR, EC 1.5.1.3) because PAH and PCD are both plastidial yet DHFR is in mitochondria [PMID 21275646].
